PHC3: innate immunity interactions
Curated in InnateDB. Organism: Homo sapiens.

- BMI1 physically associates with PHC3 (physical association). coimmunoprecipitation, epithelial cell, prostate gland, PMID 24457600
- EED physically associates with PHC3 (physical association). anti bait coimmunoprecipitation, epithelial cell, prostate gland, PMID 24457600
- RNF2 (RING1B) physically associates with PHC3 (physical association). anti bait coimmunoprecipitation, epithelial cell, prostate gland, PMID 24457600